SLC6A13 (Homo sapiens): relations recorded in HumanCyc
These relations were computed from reaction records, so a cited paper may support only one of the underlying steps.

SLC6A13 catalyses a step that follows the step catalysed by ATP1A1 [PMID 2387399, 2430951, 2477373, 2559024, 2838329, 7874447 and 15 more]; ATP1A2 [PMID 2387399, 2430951, 2477373, 2559024, 2838329, 7874447 and 15 more]; ATP1A3 [PMID 2387399, 2430951, 2477373, 2559024, 2838329, 7874447 and 15 more]; ATP1A4 [PMID 2387399, 2430951, 2477373, 2559024, 2838329, 7874447 and 15 more]; ATP1B1 [PMID 2387399, 2430951, 2477373, 2559024, 2838329, 7874447 and 15 more]; ATP1B2 [PMID 2387399, 2430951, 2477373, 2559024, 2838329, 7874447 and 15 more]; ATP1B3 [PMID 2387399, 2430951, 2477373, 2559024, 2838329, 7874447 and 15 more]; FXYD2 [PMID 2387399, 2430951, 2477373, 2559024, 2838329, 7874447 and 11 more]; NKAIN1; NKAIN2; NKAIN3; NKAIN4; SLC24A2 [PMID 9478004, 10484410, 10662833, 11294880, 12379639, 12719981 and 1 more]; SLC24A3 [PMID 9478004, 10484410, 10662833, 11294880, 12379639, 12719981 and 1 more]; SLC24A4; SLC24A5; SLC4A10 [PMID 2387399, 7874447, 10362779, 10973981, 12719981, 14722772 and 2 more]; SLC4A8 [PMID 2387399, 7874447, 10362779, 10973981, 11133997, 12719981 and 3 more]; SLC8A1; SLC8A2 [PMID 2484986, 12406570, 12719981].
SLC6A13 catalyses a step that precedes the step catalysed by ABAT [PMID 7851425]; ATP1A1 [PMID 2387399, 2430951, 2477373, 2559024, 2838329, 7874447 and 15 more]; ATP1A2 [PMID 2387399, 2430951, 2477373, 2559024, 2838329, 7874447 and 15 more]; ATP1A3 [PMID 2387399, 2430951, 2477373, 2559024, 2838329, 7874447 and 15 more]; ATP1A4 [PMID 2387399, 2430951, 2477373, 2559024, 2838329, 7874447 and 15 more]; ATP1B1 [PMID 2387399, 2430951, 2477373, 2559024, 2838329, 7874447 and 15 more]; ATP1B2 [PMID 2387399, 2430951, 2477373, 2559024, 2838329, 7874447 and 15 more]; ATP1B3 [PMID 2387399, 2430951, 2477373, 2559024, 2838329, 7874447 and 15 more]; CARNS1 [PMID 20097752]; CLCN6; FXYD2 [PMID 2387399, 2430951, 2477373, 2559024, 2838329, 7874447 and 11 more]; NKAIN1; NKAIN2; NKAIN3; NKAIN4; SLC24A2 [PMID 9478004, 10484410, 10662833, 11294880, 12379639, 12719981 and 1 more]; SLC24A3 [PMID 9478004, 10484410, 10662833, 11294880, 12379639, 12719981 and 1 more]; SLC24A4; SLC24A5 [PMID 2387399, 7874447, 10973981, 17502375, 18166528, 23010199 and 1 more]; SLC32A1 [PMID 2387399, 7874447, 10973981, 12719981, 12750892, 15383652 and 1 more]; SLC4A10 [PMID 2387399, 7874447, 10362779, 10973981, 12719981, 14722772 and 2 more]; SLC4A8 [PMID 2387399, 7874447, 10362779, 10973981, 11133997, 12719981 and 3 more]; SLC8A1; SLC8A2 [PMID 2484986, 12406570, 12719981].
SLC6A13 controls transport of the chemical chloride [PMID 2387399, 7874447, 10973981, 17502375]; gamma-aminobutyric acid zwitterion [PMID 2387399, 7874447, 10973981, 17502375]; sodium(1+) [PMID 2387399, 7874447, 10973981, 17502375].